Type: protein
Organism: Homo sapiens

Targets:
[this protein] up-regulates the activity of GNA13 by binding. PMID 37742189, PMID 28341345
[this protein] up-regulates the activity of GNA15 by binding. PMID 37742189
[this protein] up-regulates the activity of GNAI1 by binding. PMID 28341345
[this protein] up-regulates the activity of GNAO1 by binding. PMID 37742189, PMID 28341345
[this protein] up-regulates the activity of GNAQ by binding. PMID 37742189, PMID 28341345

Regulator: NTSR1
Identifier: P30989
Protein name: Neurotensin receptor type 1